THTPA (Homo sapiens): relations recorded in Comparative Toxicogenomics Database

THTPA is affected by acrylamide [PMID 32763439]; aristolochic acid A [PMID 33212167]; benzo[a]pyrene [PMID 27901495]; bisphenol A [PMID 31601247]; copper(II) sulfate [PMID 19549813]; cyclosporin A [PMID 25562108]; valproic acid [PMID 29154799].